Enzyme: pyridoxamine---oxaloacetate transaminase
EC 2.6.1.31
Class: Transferases > Transferring nitrogenous groups > Transaminases
Systematic name: pyridoxamine:oxaloacetate aminotransferase

[Reaction]
  pyridoxamine + oxaloacetate = pyridoxal + L-aspartate

[Reactions in KEGG]
  Pyridoxamine + Oxaloacetate <=> Pyridoxal + L-Aspartate (R01713)

[Substrates]
  pyridoxamine; oxaloacetate

[Products]
  pyridoxal; L-aspartate

[Pathways]
  Vitamin B6 metabolism (map00750)
  Microbial metabolism in diverse environments (map01120)

[History]
  EC 2.6.1.31 created 1972

[References]
  WADA H and SNELL EE. Enzymatic transamination of pyridoxamine. I. With oxaloacetate and alpha-ketoglutarate. J Biol Chem 237:127-32 (1962) PMID:14004226
  WU HL and MASON M. PYRIDOXAMINE-OXALOACETIC TRANSAMINASE OF RAT KIDNEY. J Biol Chem 239:1492-7 (1964) PMID:14189882
